IGLC1
Organism: Homo sapiens

Complexes listed under this subunit:
IGHV3-33, IGLC1 [PDB; PDB:2fb4, PDB:2ig2]
IgE - Ig lambda 1 immunoglobulin complex, constant regions: IGHE x2, IGLC1 x2 [ComplexPortal; PMID 14755292, 20176268]
IgD - Ig lambda 1 immunoglobulin complex, constant regions: IGHD x2, IGLC1 x2 [ComplexPortal; PMID 14755292, 20176268]
IgG4 - Ig lambda 1 immunoglobulin complex, constant regions: IGHG4 x2, IGLC1 x2 [ComplexPortal; PMID 14755292, 20176268]
IgG2 - Ig lambda 1 immunoglobulin complex, constant regions: IGHG2 x2, IGLC1 x2 [ComplexPortal; PMID 14755292, 20176268]
IgA2 - Ig lambda 1 immunoglobulin complex, constant regions: IGHA2 x2, IGLC1 x2 [ComplexPortal; PMID 14755292, 20176268]
IgG3 - Ig lambda 1 immunoglobulin complex, constant regions: IGHG3 x2, IGLC1 x2 [ComplexPortal; PMID 14755292, 20176268]